Pathway: tRNA-queuosine biosynthesis
Organism: Chlamydia caviae (strain ATCC VR-813 / DSM 19441 / 03DC25 / GPIC) (Chlamydophila caviae)

Class: tRNA modification

Member: Queuine tRNA-ribosyltransferase, gene tgt (CCA_00581), UniProt Q822U8, EC 2.4.2.29
  7-aminomethyl-7-carbaguanine + guanosine(34) in tRNA = 7-aminomethyl-7-carbaguanosine(34) in tRNA + guanine [RHEA:24104]
  Cofactors: Zn(2+)
  Evidence for the pathway: by sequence model
